Possible Homo sapiens genes, matched automatically to the figure's text: IL33, JAK3, JAK1, STAT6, ST2, STAT3, STAT1

Caption: ILs with dual functions. This figure illustrates the mechanisms by which various IL families with dual functions influence AKI. (A) IL-1 family: Signaling pathways involving IL-33, highlighting its relationship to IL-1RacP and ST2 receptors, leading to activation of MYD88, IRAK4, and TRAF. (B) IL-2 family: Signaling pathways of IL-4 and IL-9 through their interactions with IL-4Rα and IL-9Rα receptors, respectively, leading to activation of JAK1/JAK3 and downstream STAT5/STAT6 pathways. (C) IL-10 family: Signaling pathway of IL-22 through its interaction with IL-22R1 and IL-10R2 receptors, leading to JAK1/TYK2 activation and downstream STAT1/STAT3/STAT5 pathways. (D) IL-6 family: Signaling pathways of IL-6, IL-11, and sIL-6R, showing their interactions with gp130 and IL-6R receptors, leading to activation of JAK/STAT3 pathways. (E) Overview of dual functions: The aforementioned cytokines such as IL-4, IL-6, IL-9, IL-11, IL-22, and IL-33 exert dual effects on the regulation of kidney injury. Figure created with BioRender.com
Paper: Mechanisms Underlying the Impact of Interleukin Family on Acute Kidney Injury: Pathogenesis, Progression, and Therapy. Yuwei Ji, et al. Research (Wash D C). 2025 Jun 13;8(NA). PMC12163381, F4
Pathway figure: ILs with dual functions
